MNXR137533: methoxylation-2-for-methoxy-meroacid-1

Reaction: cis-37-C57oyl-ACP + S-adenosyl-L-methionine = cis-37-C58oyl-ACP + S-adenosyl-L-homocysteine
Not balanced or not checked.

The same reaction in each source database:
- ModelSEED rxn13491 (methoxylation-2-for-methoxy-meroacid-1; MET2MMER1): S-Adenosyl-L-methionine + cis-37-C57oyl-ACP = S-Adenosyl-homocysteine + H+ + cis-37-C58oyl-ACP
